RHEA:41039: 1-O-hexadecyl-2-acetyl-sn-glycerol + dodecanoyl-CoA = 1-O-hexadecyl-2-acetyl-3-dodecanoyl-sn-glycerol + CoA

Left side:
- 1-O-hexadecyl-2-acetyl-sn-glycerol [1-O-palmityl-2-acetyl-sn-glycerol]: CHEBI:75936; formula C21H42O4, charge 0; SMILES CCCCCCCCCCCCCCCCOC[C@H](CO)OC(C)=O
- dodecanoyl-CoA [lauroyl-CoA(4−)]: CHEBI:57375; formula C33H54N7O17P3S, charge -4; SMILES CCCCCCCCCCCC(=O)SCCNC(=O)CCNC(=O)[C@H](O)C(C)(C)COP(=O)([O-])OP(=O)([O-])OC[C@H]1O[C@@H](n2cnc3c(N)ncnc32)[C@H](O)[C@@H]1OP(=O)([O-])[O-]
Right side:
- 1-O-hexadecyl-2-acetyl-3-dodecanoyl-sn-glycerol [1-palmityl-2-acetyl-3-lauroyl-sn-glycerol]: CHEBI:77681; formula C33H64O5, charge 0; SMILES CCCCCCCCCCCCCCCCOC[C@H](COC(=O)CCCCCCCCCCC)OC(C)=O
- CoA [coenzyme A(4−)]: CHEBI:57287; formula C21H32N7O16P3S, charge -4; SMILES CC(C)(COP(=O)([O-])OP(=O)([O-])OC[C@H]1O[C@@H](n2cnc3c(N)ncnc32)[C@H](O)[C@@H]1OP(=O)([O-])[O-])[C@@H](O)C(=O)NCCC(=O)NCCS
Reaction SMILES (left to right): CCCCCCCCCCCCCCCCOC[C@H](CO)OC(C)=O.CCCCCCCCCCCC(=O)SCCNC(=O)CCNC(=O)[C@H](O)C(C)(C)COP(=O)([O-])OP(=O)([O-])OC[C@H]1O[C@@H](N2C=NC3=C2N=CN=C3N)[C@H](O)[C@@H]1OP(=O)([O-])[O-]>>CCCCCCCCCCCCCCCCOC[C@H](COC(=O)CCCCCCCCCCC)OC(C)=O.CC(C)(COP(=O)([O-])OP(=O)([O-])OC[C@H]1O[C@@H](N2C=NC3=C2N=CN=C3N)[C@H](O)[C@@H]1OP(=O)([O-])[O-])[C@@H](O)C(=O)NCCC(=O)NCCS
Status: approved, chemically balanced.

Literature: PMID:3422635
